enabled by DNF3 Scer
GO-CAM causal activity model. Organism: Saccharomyces cerevisiae S288C.
Gene products: DNF3

Activities:
1. phosphatidylserine flippase activity, enabled by DNF3 [PMID 32661085]
   occurs in: plasma membrane [PMID 32661085]
   part of: phospholipid translocation [PMID 32661085]
2. activity of DNF3 [PMID 32661085]
   is causally upstream of or within pseudohyphal growth [PMID 32661085]